Pathway figure: CASC9 and lncRNA UCA1 in drug resistance in NSCLC
Paper: Long non-coding RNAs as potential therapeutic targets in non-small cell lung cancer (Review). Peiyu Tang, et al. Int J Mol Med. 2023 Aug;52(2). PMC10413047, F3
Automatic matches of the figure's words to Homo sapiens gene names (unchecked): CASC9, UCA1, FOSL2, EZH2, DUSP1

Caption: Mechanisms of CASC9 and lncRNA UCA1 in drug resistance in NSCLC. (A) CASC9 suppresses the tumor suppressor DUSP1 by recruiting histone methyltransferase EZH2 and increasing the resistance to gefitinib. (B) LncRNA UCA1 acts as an endogenous competitive RNA that can bind with miR-143 to regulate the expression of FOSL2. In addition, lncRNA UCA1 increases resistance to cisplatin through the UCA1/miR-495/NRF2 signaling pathway. CASC9, candidate tumor susceptibility gene 9; lncRNA, long non-coding RNA; UCA1, lncRNA urothelial carcinoma-associated; NSCLC, non-small cell lung cancer; DUSP1, dual specificity phosphatase 1; miR, microRNA; EZH2, zeste homolog 2
